One subsystem of iUMN146_1321, a genome-scale metabolic model of Escherichia coli UM146: 41 reactions and 40 genes.

1. Adenosylmethionine decarboxylase, EC 4.1.1.50
   S-Adenosyl-L-methionine + H+ -> S-Adenosylmethioninamine + CO2  (cytosol)
   Genes: UM146_23405

2. Aminopropylcadaverine synthase, EC 2.5.1.16
   1,5-Diaminopentane + S-Adenosylmethioninamine -> 5-Methylthioadenosine + H+ + N-3-aminopropyl-1,5-diaminopentane  (cytosol)
   Genes: UM146_23410

3. Methylthioadenosine nucleosidase, EC 3.2.2.9, 3.2.2.16
   5-Methylthioadenosine + H2O -> 5-Methylthio-D-ribose + Adenine  (cytosol)
   Genes: UM146_23610

4. Spermidine synthase, EC 2.5.1.16
   S-Adenosylmethioninamine + Putrescine -> 5-Methylthioadenosine + H+ + Spermidine  (cytosol)
   Genes: UM146_23410

5. Glutathionylspermidine synthetase, EC 6.3.1.8, 6.3.1.9
   ATP + Reduced glutathione + Spermidine -> ADP + Glutathionylspermidine + H+ + Phosphate  (cytosol)
   Genes: UM146_01415

6. Glutathionylspermidine amidase, EC 3.5.1.-, 3.5.1.78
   Glutathionylspermidine + H2O -> Reduced glutathione + Spermidine  (cytosol)
   Genes: UM146_01415

7. Spermidine acetyltransferase, EC 2.3.1.57
   Acetyl-CoA + Spermidine -> N1-Acetylspermidine + CoA + H+  (cytosol)
   Genes: UM146_09250

8. Spermidine acetyltransferase (N8), EC 2.6.1.29, 2.3.1.57
   Acetyl-CoA + Spermidine -> CoA + H+ + N8-Acetylspermidine  (cytosol)
   Genes: UM146_09250

9. Acetylornithine deacetylase, EC 3.5.1.16, 3.5.1.14
   N2-Acetyl-L-ornithine + H2O -> Acetate + Ornithine  (cytosol)
   Genes: UM146_20040

10. Ornithine carbamoyltransferase, EC 2.1.3.3
   Carbamoyl phosphate + Ornithine <-> L-Citrulline + H+ + Phosphate  (cytosol)
   Genes: UM146_21530

11. Argininosuccinate synthase, EC 6.3.4.5
   L-Aspartate + ATP + L-Citrulline -> AMP + N(omega)-(L-Arginino)succinate + H+ + Diphosphate  (cytosol)
   Genes: UM146_00515

12. Argininosuccinate lyase, EC 4.3.2.1
   N(omega)-(L-Arginino)succinate <-> L-Arginine + Fumarate  (cytosol)
   Genes: UM146_20055

13. Arginine decarboxylase, EC 4.1.1.19
   L-Arginine + H+ -> Agmatine + CO2  (cytosol)
   Genes: UM146_20820

14. Agmatinase, EC 3.5.3.11
   Agmatine + H2O -> Putrescine + Urea  (cytosol)
   Genes: UM146_01830

15. Putrescine Transaminase, EC 2.6.1.29, 2.6.1.82
   2-Oxoglutarate + Putrescine -> 4-Aminobutanal + L-Glutamate  (cytosol)
   Genes: UM146_00940

16. Aminobutyraldehyde dehydrogenase, EC 1.2.1.19, 1.2.1.3, 1.2.1.-
   4-Aminobutanal + H2O + NAD+ -> 4-Aminobutanoate + 2 H+ + NADH  (cytosol)
   Genes: UM146_09805

17. 4-aminobutyrate transaminase, EC 2.6.1.19
   4-Aminobutanoate + 2-Oxoglutarate -> L-Glutamate + Succinic semialdehyde  (cytosol)
   Genes: UM146_03280

18. N-acetylglutamate synthase, EC 2.3.1.1
   Acetyl-CoA + L-Glutamate -> N-Acetyl-L-glutamate + CoA + H+  (cytosol)
   Genes: UM146_02335

19. Acetylglutamate kinase, EC 2.7.2.8
   N-Acetyl-L-glutamate + ATP -> N-Acetyl-L-glutamyl 5-phosphate + ADP  (cytosol)
   Genes: UM146_20050

20. N-acetyl-g-glutamyl-phosphate reductase, EC 1.2.1.38
   N-Acetyl-L-glutamate 5-semialdehyde + NADP+ + Phosphate <-> N-Acetyl-L-glutamyl 5-phosphate + H+ + NADPH  (cytosol)
   Genes: argC [UM146_20045]

21. Acetylornithine transaminase, EC 2.6.1.11
   N2-Acetyl-L-ornithine + 2-Oxoglutarate <-> N-Acetyl-L-glutamate 5-semialdehyde + L-Glutamate  (cytosol)
   Genes: UM146_08405 or argD [UM146_16875]

22. N-acetylornithine deacetylase
   N-Acetyl-L-glutamate 5-semialdehyde + H2O -> Acetate + L-Glutamate 5-semialdehyde  (cytosol)
   Genes: UM146_20040

23. L-glutamate 5-semialdehyde dehydratase (spontaneous)
   L-Glutamate 5-semialdehyde -> 1-Pyrroline-5-carboxylate + H2O + H+  (cytosol)
   Genes: none (spontaneous)

24. 1-pyrroline-5-carboxylate dehydrogenase, EC 1.5.1.12, 1.2.1.88
   1-Pyrroline-5-carboxylate + 2 H2O + NAD+ -> L-Glutamate + H+ + NADH  (cytosol)
   Genes: putA [UM146_12540]

25. Glutamate 5-kinase, EC 2.7.2.11
   ATP + L-Glutamate -> ADP + L-Glutamate 5-phosphate  (cytosol)
   Genes: UM146_16005

26. Glutamate-5-semialdehyde dehydrogenase, EC 1.2.1.41
   L-Glutamate 5-phosphate + H+ + NADPH -> L-Glutamate 5-semialdehyde + NADP+ + Phosphate  (cytosol)
   Genes: proA [UM146_16000]

27. 2-keto-4-methylthiobutyrate transamination, EC 2.6.1.57, 2.6.1.5
   2-keto-4-methylthiobutyrate + L-Glutamate -> 2-Oxoglutarate + L-Methionine  (cytosol)
   Genes: UM146_20410

28. Succinylornithine transaminase, EC 2.6.1.81
   2-Oxoglutarate + N2-Succinyl-L-ornithine -> L-Glutamate + N2-Succinyl-L-glutamate 5-semialdehyde  (cytosol)
   Genes: UM146_08405

29. Succinylglutamic semialdehyde dehydrogenase, EC 1.2.1.71
   H2O + NAD+ + N2-Succinyl-L-glutamate 5-semialdehyde -> 2 H+ + NADH + N2-Succinyl-L-glutamate  (cytosol)
   Genes: astD [UM146_08415]

30. Succinylglutamate desuccinylase, EC 3.5.1.96
   H2O + N2-Succinyl-L-glutamate -> L-Glutamate + Succinate  (cytosol)
   Genes: UM146_08430

31. Pyrroline-5-carboxylate reductase, EC 1.5.1.2
   1-Pyrroline-5-carboxylate + 2 H+ + NADPH -> NADP+ + L-Proline  (cytosol)
   Genes: UM146_15435

32. Proline dehydrogenase, EC 1.5.-.-, 1.5.99.8
   FAD + L-Proline -> 1-Pyrroline-5-carboxylate + FADH2 + H+  (cytosol)
   Genes: putA [UM146_12540]

33. Gamma-hydroxybutyrate dehydrogenase (NADH), EC 1.1.1.61
   H+ + NADH + Succinic semialdehyde <-> Gamma-hydroxybutyrate + NAD+  (cytosol)
   Genes: UM146_19610

34. Succinate-semialdehyde dehydrogenase (NAD), EC 1.2.1.16, 1.2.1.24
   H2O + NAD+ + Succinic semialdehyde -> 2 H+ + NADH + Succinate  (cytosol)
   Genes: UM146_09390

35. Succinate-semialdehyde dehydrogenase (NADP), EC 1.2.1.79, 1.2.1.16
   H2O + NADP+ + Succinic semialdehyde -> 2 H+ + NADPH + Succinate  (cytosol)
   Genes: gabD [UM146_03285] or UM146_09390

36. Arginine succinyltransferase, EC 2.3.1.109
   L-Arginine + Succinyl-CoA -> CoA + H+ + N2-Succinyl-L-arginine  (cytosol)
   Genes: UM146_08410

37. Succinylarginine dihydrolase, EC 3.5.3.23
   2 H2O + 2 H+ + N2-Succinyl-L-arginine -> CO2 + 2 Ammonium + N2-Succinyl-L-ornithine  (cytosol)
   Genes: UM146_08425

38. Ornithine Decarboxylase, EC 4.1.1.17
   H+ + Ornithine -> CO2 + Putrescine  (cytosol)
   Genes: UM146_01685 or UM146_14105

39. Aminopeptidase (pro-gly)
   H2O + L-Prolinylglycine -> Glycine + L-Proline  (cytosol)
   Genes: UM146_21560 or UM146_16030 or UM146_04085 or pepN [UM146_12885]

40. Arginine decarboxylase, EC 4.1.1.19
   L-Arginine + H+ -> Agmatine + CO2  (periplasm)
   Genes: UM146_01820

41. Carbamoyl-phosphate synthase (glutamine-hydrolysing), EC 6.3.5.5
   2 ATP + L-Glutamine + H2O + Bicarbonate -> 2 ADP + Carbamoyl phosphate + L-Glutamate + 2 H+ + Phosphate  (cytosol)
   Genes: UM146_22935 and carB [UM146_22940]

Subsystem: Arginine and Proline Metabolism